Cilansetron (USAN/INN)
KEGG drug D03495

Properties:
  Formula: C20H21N3O
  Exact mass: 319.1685
  Mol weight: 319.40

Efficacy:
  Antidiarrheal, Serotonin 5-HT3 receptor antagonist

Pathways of the targets:
  Serotonergic synapse (hsa04726)

Interactions:
  Drug interaction

Class:
  Gastrointestinal agent
  DG01489  5-HT3-receptor antagonist

Classification:
  Anatomical Therapeutic Chemical (ATC) classification > A ALIMENTARY TRACT AND METABOLISM > A03 DRUGS FOR FUNCTIONAL GASTROINTESTINAL DISORDERS > A03A DRUGS FOR FUNCTIONAL GASTROINTESTINAL DISORDERS > A03AE Serotonin receptor antagonists > A03AE03 Cilansetron
  Drug groups > Gastrointestinal agent > DG01489  5-HT3-receptor antagonist > DG00047  Cilansetron
  Target-based classification of drugs > Ion channels > Ligand-gated ion channels > Serotonin > HTR3

Comment:
  ATC code: A03AE03
  Chemical structure group: DG00047

Cross-references:
  CAS: 120635-74-7
  PubChem: 17397631
  LigandBox: D03495
  NIKKAJI: J554.930B
